CEBPA-DT (Homo sapiens): relations recorded in Comparative Toxicogenomics Database

CEBPA-DT is affected by Arsenic [PMID 32525701]; S-(1,2-dichlorovinyl)-L-cysteine [PMID 35811015]; aflatoxin B1 [PMID 27153756, 30157460]; aristolochic acid A [PMID 33212167]; cisplatin [PMID 27392435]; lipopolysaccharide [PMID 35811015]; malathion [PMID 37047231]; propofol [PMID 35238236]; silicon dioxide [PMID 25351596]; sunitinib [PMID 31533062]; valproic acid [PMID 29154799].